Reaction: ATP + UTP + Hydroxylamine <-> ADP + Phosphate + N4-Hydroxyl-CTP (SABIO-RK)

Escherichia coli: CTP synthase (EC 6.3.4.2). Source: Alternative substrates for wild-type and L109A E. coli CTP Synthases (PMID 15511226).
  - Hydroxylamine + UTP + ATP => ADP + Phosphate + N4-Hydroxyl-CTP; rate law Michaelis-Menten; pH 8, 37 °C; concentration(unknown compound) 0.02 mg/ml, kcat/Km(Hydroxylamine) 169 ± 16 M^-1 s^-1, concentration(ATP) 0.001 M, concentration(Hydroxylamine) 0.005 to 0.1 M, kcat 14 ± 1.8 s^-1, concentration(UTP) 0.001 M, Km(Hydroxylamine) 0.0828 ± 0.0068 M
  - Hydroxylamine + ATP + UTP => ADP + Phosphate + N4-Hydroxyl-CTP
Lactococcus lactis subsp. lactis: CTP synthase (EC 6.3.4.2), pyrG (Q9CI75). Source: Competition between ammonia derived from internal glutamine hydrolysis and hydroxylamine present in the solution for incorporation into UTP as catalysed by Lactococcus lactis CTP synthase (PMID 15019842).
  - ATP + Hydroxylamine + UTP => ADP + Phosphate + N4-Hydroxyl-CTP; inhibited by GTP, L-Glutamine; rate law Hyperbolic partial inhibition; pH 8, 30 °C; concentration(L-Glutamine) 0 to 0.005 M, concentration(UTP) 0.001 M, concentration(Hydroxylamine) 0.05 M, concentration(GTP) 0.0003 M, rate const. 1.21 ± 0.02 s^-1, rate const. 1.76 ± 0.03 s^-1, concentration(ATP) 0.001 M, Ki(L-Glutamine) 0.000182 ± 1e-05 M
  - UTP + ATP + Hydroxylamine => ADP + N4-Hydroxyl-CTP + Phosphate; inhibited by GTP, L-Glutamine; rate law Hyperbolic partial inhibition; pH 8, 30 °C; concentration(GTP) 0 to 0.001 M, concentration(Hydroxylamine) 0.05 M, concentration(UTP) 0.001 M, rate const. 0.39 ± 0.04 s^-1, concentration(ATP) 0.001 M, rate const. 2.33 ± 0.03 s^-1, concentration(L-Glutamine) 0.01 M, Ki(GTP) 0.000366 ± 1.6e-05 M